One subsystem of OptFlux repository model iAK692, a genome-scale metabolic model of an organism that the file does not name: 2 reactions.

reaction | equation | compartment | EC | gene rule | PMID
D-galactose transport via diffusion (extracellular to periplasm) | D-galactose [cytosol] <=> D-galactose [extra_organism] | several | - | - | - Closed in the default model.
Boundary reactions, extra_organism, closed by default: D-galactose.

Subsystem: D-Galactose exchange